Pathway figure: Signal transduction by SUMO
Paper: SUMOylation in development and neurodegeneration. Tak-Yu Yau, et al. Development. 2020 Mar 15;147(6):dev175703. PMC7097199, F2
Automatic matches of the figure's words to Homo sapiens gene names (unchecked): GRB2, JUN, SMO

Caption: Regulation of signal transduction by SUMO. (A) Regulation of the Ras/MAPK pathway by SUMO. Upon ligand binding, a receptor tyrosine kinase dimerizes leading to auto-phosphorylation on tyrosine residues. Phosphorylation of the receptor activates a set of proteins that results in the phosphorylation of the downstream kinase MAPK. MAPK translocates into the cell nucleus to activate various transcription factors. This pathway is regulated by SUMO at multiple points. For example, in mammals SUMOylation of the adaptor protein GRB2 increases its affinity for the guanine nucleotide exchange factor SOS, and in Drosophila SUMOylation of PP2A may stimulate the removal of an inhibitory phosphate group from Raf. (B) Regulation of the Drosophila JNK pathway by Hipk and SUMOylation. When extracellular signals are sensed, a phosphorylation cascade results in phosphorylation of JNK proteins and their translocation into the nucleus to activate apoptotic genes through phosphorylation of transcription factors such as Jun. This process is enhanced by cytoplasmic Hipk; SUMOylation of Hipk results in its sequestration in the nucleus, thus reducing apoptosis. (C) Regulation of Drosophila Hedgehog signaling by SUMO. In the absence of Hedgehog signaling (left), the SUMO deconjugase Ulp1 binds Smo and removes SUMO from Smo preventing it from accumulating in a SUMOylated form. Smo protein is then subject to poly-ubiquitylation (Ub), which targets it to the proteasome for degradation. In the presence of Hedgehog signaling (right), Ulp1 dissociates from Smo, which therefore accumulates in a SUMOylated form. This leads to the recruitment of UBPY (also known as Usp8) through an interaction between its SIM and SUMO. UBPY is a deubiquitylase and therefore prevents accumulation of ubiquitylated Smo, thus preventing Smo degradation and allowing its accumulation on the cell surface.
